CXCL6: pathway-derived functional interactions
Reactome functional interaction network. Organism: Homo sapiens.

CXCL6 is functionally linked, without direction, to [same complex, shared input] CXCR1, CXCR2, GNAI1, GNAI2, GNAI3, GNAT3, GNB1, GNG2.
CXCL6 is inhibited by (-) [inhibition] GPSM1, GPSM3.